Molecular mechanisms activated by tumor necrosis factor-alpha (TNFA) which causes hypercontractility of cavernosal smooth muscle cells
Emerging Role for TNF-α in Erectile Dysfunction. Fernando S. Carneiro, et al. J Sex Med. ;7(12):3823-3834. PMC3031865, F4

Molecular mechanisms activated by tumor necrosis factor-alpha (TNF-α) which causes hypercontractility of cavernosal smooth muscle cells. Norepinephrine release from sympathethic nerve terminals activates α-adrenergic receptors that lead to the subsequent activation of specific G proteins and phospholipase C (PLC), which causes a rise in the concentration of cytoplasmic Ca2+. Increased intracellular Ca2+ then activates myosin light chain (MLC) and triggers smooth muscle contraction and subsequent penile flaccidity. Activation of Ras homolog gene family member A (RhoA) which is facilitated by guanosine nucleotide exchange factors (GEFs), stimulates downstream effectors, such as Rho-kinase. Activated Rho-kinase phosphorylates the regulatory subunit of myosin light chain phosphatase and inhibits its activity, thus facilitating smooth muscle cells contraction and flaccidity. TNF-α increases sympathetic- and α-adrenergic agonist-mediated contractions in corpora cavernosa and activates the RhoA/Rho-kinase signaling pathway.

Possible Mus musculus genes, matched automatically to the figure's text: Rhoa, Rho, smc
